Regulon: mifM regulon
Species: Bacillus subtilis 168
Database: SubtiWiki
Description: sensor of SpoIIIJ activity
Regulator gene: regulator of OxaAB translation
Locus: BSU_23880

Repressed targets (2):
Operon mifM-yidC2
  - mifM (BSU_23880), sensor of SpoIIIJ activity: attenuation
  - yidC2 (BSU_23890), Sec-independent membrane protein translocase: attenuation
